Type: protein
Organism: Homo sapiens

Targets:
- [this protein] stabilizes CTLA4 by phosphorylation at Tyr201. PMID 9813138
- [this protein] up-regulates LCP2 by phosphorylation at Tyr113, Tyr145. PMID 8892604, PMID 10660534
- [this protein] up-regulates the activity of LCP2 by phosphorylation at Tyr128. PMID 10660534
- [this protein] up-regulates [this protein] by phosphorylation at Tyr91. PMID 12081135

Regulator: TXK
Identifier: P42681
Protein name: Tyrosine-protein kinase TXK